An enzyme

## Reaction
methanethiol + CoM = methyl-CoM + hydrogen sulfide (overall reaction)
(1a) methanethiol + a [Co(I) methylated-thiol-specific corrinoid protein] = a [methyl-Co(III) methylated-thiol-specific corrinoid protein] + hydrogen sulfide
(1b) a [methyl-Co(III) methylated-thiol-specific corrinoid protein] + CoM = methyl-CoM + a [Co(I) methylated-thiol-specific corrinoid protein]

## Reactions in KEGG
Coenzyme M + Methyl-Co(III) corrinoid protein <=> 2-(Methylthio)ethanesulfonate + Co(I) corrinoid protein (R10000)
Methanethiol + Coenzyme M <=> 2-(Methylthio)ethanesulfonate + Hydrogen sulfide (R09997)
Methanethiol + Co(I) corrinoid protein <=> Hydrogen sulfide + Methyl-Co(III) corrinoid protein (R10001)

## Substrates
methanethiol; CoM; [Co(I) methylated-thiol-specific corrinoid protein]; [methyl-Co(III) methylated-thiol-specific corrinoid protein]

## Products
methyl-CoM; hydrogen sulfide; [methyl-Co(III) methylated-thiol-specific corrinoid protein]; [Co(I) methylated-thiol-specific corrinoid protein]

## Pathways
Sulfur metabolism (map00920)
Metabolic pathways (map01100)

The enzyme described above: methylated-thiol---coenzyme M methyltransferase
EC 2.1.1.251
Class: Transferases > Transferring one-carbon groups > Methyltransferases
Systematic name: methylated-thiol:CoM methyltransferase
Also called: mtsA (gene name)

## Comment
The enzyme, which is involved in methanogenesis from methylated thiols, such as methane thiol, dimethyl sulfide, and 3-(methylsulfanyl)propanoate, catalyses two successive steps - the transfer of a methyl group from the substrate to the cobalt cofactor of a methylated-thiol-specific corrinoid protein (MtsB), and the subsequent transfer of the methyl group from the corrinoid protein to CoM. With most other methanogenesis substrates this process is carried out by two different enzymes (for example, EC 2.1.1.90, methanol---corrinoid protein Co-methyltransferase, and EC 2.1.1.246, [methyl-Co(III) methanol-specific corrinoid protein]---coenzyme M methyltransferase). The cobalt is oxidized during methylation from the Co(I) state to the Co(III) state, and is reduced back to the Co(I) form during demethylation.

## Orthologs
methylthiol:coenzyme M methyltransferase (mtsA, K16954)

## History
EC 2.1.1.251 created 2012

## References
Paul L and Krzycki JA. Sequence and transcript analysis of a novel Methanosarcina barkeri methyltransferase II homolog and its associated corrinoid protein homologous to methionine synthase. J Bacteriol 178:6599-607 (1996) PMID:8932317
Tallant TC and Krzycki JA. Methylthiol:coenzyme M methyltransferase from Methanosarcina barkeri, an enzyme of methanogenesis from dimethylsulfide and methylmercaptopropionate. J Bacteriol 179:6902-11 (1997) PMID:9371433
Tallant TC et al. The MtsA subunit of the methylthiol:coenzyme M methyltransferase of Methanosarcina barkeri catalyses both half-reactions of corrinoid-dependent dimethylsulfide: coenzyme M methyl transfer. J Biol Chem 276:4485-93 (2001) PMID:11073950
